3,3'-diethyloxacarbocyanine
Homo sapiens, Comparative Toxicogenomics Database, MeSH C081554

Effects on cell and tissue processes:
- 3,3'-diethyloxacarbocyanine results in decreased positive regulation of mitochondrial membrane potential, in Hep G2 Cells (PMID 27510327)
